Relations of Homo sapiens CA5A in Recon X, through Pathway Commons
The pairs below are inferred automatically from reactions and complexes. Any citations are for those, not for the pair itself.

CA5A catalyses a step that follows the step catalysed by AQP8 [PMID 10677517, 15749715]; CAT [PMID 1657986, 3755525, 10677517]; MCCC1 [PMID 7059658, 8356065, 9336012, 10409679, 10677517, 11181649 and 4 more]; MCCC2 [PMID 7059658, 8356065, 9336012, 10409679, 10677517, 11181649 and 4 more].
CA5A catalyses a step that precedes the step catalysed by ACACB [PMID 10677481, 10677517]; AQP8 [PMID 10677517, 15749715]; CPS1 [PMID 10347186, 10677517, 12853138]; MCCC1 [PMID 7059658, 10677517, 11181649, 11406611]; MCCC2 [PMID 7059658, 10677517, 11181649, 11406611]; PC [PMID 6548474, 10677517]; PCCA [PMID 3460076, 6765947, 8188292, 8356065, 9336012, 10409679 and 6 more]; PCCB [PMID 3460076, 6765947, 8188292, 8356065, 9336012, 10409679 and 6 more].
CA5A controls consumption of carbon dioxide [PMID 10677517]; hydrogencarbonate [PMID 8356065, 9336012, 10409679, 10677517, 14611844, 16302824 and 1 more]; water [PMID 10677517].
CA5A controls production of carbon dioxide [PMID 8356065, 9336012, 10409679, 10677517, 14611844, 16302824 and 1 more]; hydrogencarbonate [PMID 10677517]; water [PMID 8356065, 9336012, 10409679, 10677517, 14611844, 16302824 and 1 more].
CA5A controls transport of the chemical decanoate [PMID 16858612].